Pathway figure: High-altitude hypoxia increases uterine vascular tone via disrupting pregnancy-induced upregulation of spontaneous transient outward currents (STOCs) in uterine vascular smooth muscle cells
Paper: The uteroplacental circulation at high altitude: adaptation and maladaptation. Xiang-Qun Hu, et al. Philos Trans R Soc Lond B Biol Sci. 2025 Aug 21;380(1933). PMC12368551, F4

Caption: STOCs mediated by BKCa channels at physiological membrane potentials of vascular smooth muscle cells fundamentally regulate vascular myogenic tone and blood flow in an organ, as well as arterial pressure. Pregnancy reduces uterine vascular tone via estrogen receptor α (ERα)-induced upregulation of BKCa activity and STOCs. Gestational hypoxia stimulates mitochondrial ROS production via the HIF-1α-miR-210 pathway, resulting in suppression of ERα -mediated upregulation of STOCs and increased uterine vascular tone
